MNXR103554: RE1827

Reaction: 26-hydroxycholesterol + NADP(+) = H(+) + 3beta-hydroxy-5-cholestenal + NADPH
Mass and charge balanced.

The same reaction in each source database:
- BiGG RE1827C (RE1827): H+ + Nicotinamide adenine dinucleotide phosphate - reduced + 3beta-hydroxy-5-cholestenal = Nicotinamide adenine dinucleotide phosphate + 27-Hydroxycholesterol
- BiGG RE1827M (RE1827): H+ + Nicotinamide adenine dinucleotide phosphate - reduced + 3beta-hydroxy-5-cholestenal = Nicotinamide adenine dinucleotide phosphate + 27-Hydroxycholesterol
